Organism: Homo sapiens
Source: TRRUST v2
Content: regulatory links found by sentence-based text mining and checked by hand

Activated targets (10):
- ALOX15 (arachidonate 15-lipoxygenase): PMID 12517954
- CDKN1A (cyclin dependent kinase inhibitor 1A): PMID 15286705
- CREB1 (cAMP responsive element binding protein 1): PMID 19564345
- HINFP (histone H4 transcription factor): PMID 17826007
- HOXA10 (homeobox A10): PMID 16849538
- HOXA9 (homeobox A9): PMID 16849538
- IL4 (interleukin 4): PMID 10946277
- INSM1 (INSM transcriptional repressor 1): PMID 17300785
- IRF1 (interferon regulatory factor 1): PMID 18497060
- PSMC5 (proteasome 26S subunit, ATPase 5): PMID 22771340

Targets, direction not stated (15):
- S100A4 (S100 calcium binding protein A4): PMID 17143014
- EP300 (EP300 lysine acetyltransferase): PMID 15154850
- PPARA (peroxisome proliferator activated receptor alpha): PMID 10542237
- EZH2 (enhancer of zeste 2 polycomb repressive complex 2 subunit): PMID 25088689
- CCK (cholecystokinin): PMID 15030385
- PCK2 (phosphoenolpyruvate carboxykinase 2, mitochondrial): PMID 10085123, 11997389
- RAD51 (RAD51 recombinase): PMID 23285190
- TP53 (tumor protein p53): PMID 15154850
- BRCA1 (BRCA1 DNA repair associated): PMID 23285190
- PTGS2 (prostaglandin-endoperoxide synthase 2): PMID 11278336
- EGFR (epidermal growth factor receptor): PMID 21464950
- CSF2 (colony stimulating factor 2): PMID 20439113
- TRIM22 (tripartite motif containing 22): PMID 23670564
- RS1 (retinoschisin 1): PMID 18927113
- RARA (retinoic acid receptor alpha): PMID 21110951

Transcription factor: CREBBP (CREB binding lysine acetyltransferase)
